Reaction: 1-Pyrroline-4-hydroxy-2-carboxylate + H2O <=> 2-Oxo-4-hydroxy-5-aminovalerate
KEGG reaction R04446

Equation
1-Pyrroline-4-hydroxy-2-carboxylate + H2O <=> 2-Oxo-4-hydroxy-5-aminovalerate

Compounds
H2O (C00001, H2O)
1-Pyrroline-4-hydroxy-2-carboxylate (C04282, C5H7NO3)
2-Oxo-4-hydroxy-5-aminovalerate (C05941, C5H9NO4)

Substrate-product pairs
1-Pyrroline-4-hydroxy-2-carboxylate / 2-Oxo-4-hydroxy-5-aminovalerate (RC00890)

Pathways
D-Amino acid metabolism (map00470)

Comment
non enzymatic
